MNXR110274: (3S)-2,3-epoxy-2,3-dihydrosqualene mutase (cyclizing, beta-amyrin-forming)

Reaction: beta-amyrin (MNXM1077) = (S)-2,3-epoxysqualene (MNXM727928)
Mass and charge balanced.
Compounds:
- beta-amyrin (MNXM1077; chebi:10352), C30H50O, charge 0, SMILES CC1(C)CC[C@]2(C)CC[C@]3(C)C(=CC[C@@H]4[C@@]5(C)CC[C@H](O)C(C)(C)[C@@H]5CC[C@]43C)[C@@H]2C1
- (S)-2,3-epoxysqualene (MNXM727928; chebi:15441), C30H50O, charge 0, SMILES CC(C)=CCC/C(C)=C/CC/C(C)=C/CC/C=C(\C)CC/C=C(\C)CC[C@@H]1OC1(C)C
EC numbers: 5.4.99.39 (beta-amyrin synthase)

The same reaction in each source database:
- KEGG R06469 ((3S)-2,3-epoxy-2,3-dihydrosqualene mutase (cyclizing, beta-amyrin-forming)): (S)-2,3-Epoxysqualene <=> beta-Amyrin
- MetaCyc RXN-7570: (3S)-2,3-epoxy-2,3-dihydrosqualene => beta-amyrin
- Rhea 31007: (S)-2,3-epoxysqualene = beta-amyrin
- ModelSEED rxn04330 ((3S)-2,3-epoxy-2,3-dihydrosqualene mutase (cyclizing, beta-amyrin-forming); 2,3-oxidosqualene beta-amyrin cyclase; AsbAS1; BPY; BgbAS; EtAS; GgbAS1; LjAMY1; MtAMY1; PNY; R06469; beta-amyrin synthase): Squalene 2,3-oxide = beta-Amyrin
